PDGFR-alpha signaling pathway
Signed pathway graph from NCI-PID. Organism: Homo sapiens.

CSNK2A1 activates or gives rise to (+) SRF
CSNK2A1 inhibits (-) JUN
PI-4-5-P2 activates or gives rise to (+) IP3; DAG
IP3 activates or gives rise to (+) Ca2+
Ca2+ activates or gives rise to (+) PKC
Interferon-gamma receptor/IFN-gamma promotes (+) macrophage chemotaxis (process)
PDGF/PDGFRA is a complex of PDGFRA, PDGFA-B-C
PDGF/PDGFRA activates or gives rise to (+) PLCG1; JAK1; SHC/GRB2/SOS1; PI3K
PDGF/PDGFRA promotes (+) macrophage chemotaxis (process)
SHC/GRB2/SOS1 promotes (+) Ras protein signal transduction (process); positive regulation of JUN kinase activity (process)
PDGF/PDGFRA/CRKL is a complex of CRKL, PDGF/PDGFRA
JAK1 promotes (+) JAK-STAT cascade (process)
PLCG1 activates or gives rise to (+) DAG
DAG activates or gives rise to (+) PKC
PKC activates or gives rise to (+) ELK1
ELK1 activates or gives rise to (+) FOS
ELK1 promotes (+) Ras protein signal transduction (process)
ELK1/SRF is a complex of SRF, ELK1
PDGF/PDGFRA/Caveolin-1 is a complex of CAV1, PDGF/PDGFRA
PDGF/PDGFRA/Caveolin-3 is a complex of CAV3, PDGF/PDGFRA
PDGF/PDGFRA/Crk is a complex of CRK, PDGF/PDGFRA
PDGF/PDGFRA/Crk/C3G is a complex of RAPGEF1, PDGF/PDGFRA/Crk
PDGF/PDGFRA/SHB is a complex of PDGF/PDGFRA, SHB
PDGF/PDGFRA/SHB promotes (+) actin cytoskeleton reorganization (process)
PDGF/PDGFRA/Shf is a complex of PDGF/PDGFRA, SHF
PDGF/PDGFRA/Shf promotes (+) cell proliferation (process)
PDGF/PDGFRA/alphav Integrin is a complex of alphav Integrin, PDGF/PDGFRA
PDGF/PDGFRA/alphav Integrin promotes (+) oligodendrocyte development (process)
AP1 is a complex of FOS, JUN
AP1 activates transcription of (+) FOS

Genes (18): CAV1, CAV3, CRK, CRKL, CSNK2A1, ELK1, FOS, GRB2, JAK1, JUN, PDGFRA, PLCG1, PRRT2, RAPGEF1, SHB, SHF, SOS1, SRF